Organism: Desulfurococcus amylolyticus (strain DSM 18924 / JCM 16383 / VKM B-2413 / 1221n) (Desulfurococcus kamchatkensis)

Member: tRNA sulfurtransferase, gene thiI (DKAM_0691), UniProt B8D4I6, EC 2.8.1.4
  [ThiI sulfur-carrier protein]-S-sulfanyl-L-cysteine + a uridine in tRNA + 2 reduced [2Fe-2S]-[ferredoxin] + ATP + H(+) = [ThiI sulfur-carrier protein]-L-cysteine + a 4-thiouridine in tRNA + 2 oxidized [2Fe-2S]-[ferredoxin] + AMP + diphosphate [RHEA:24176]
  [ThiS sulfur-carrier protein]-C-terminal Gly-Gly-AMP + S-sulfanyl-L-cysteinyl-[cysteine desulfurase] + AH2 = [ThiS sulfur-carrier protein]-C-terminal-Gly-aminoethanethioate + L-cysteinyl-[cysteine desulfurase] + A + AMP + 2 H(+) [RHEA:43340]
  Location: Cytoplasm
  Evidence for the pathway: by sequence model

Pathway: thiamine diphosphate biosynthesis (cofactor biosynthesis) in Desulfurococcus amylolyticus (strain DSM 18924 / JCM 16383 / VKM B-2413 / 1221n) (Desulfurococcus kamchatkensis).
